Possible Homo sapiens genes, matched automatically to the figure's text: AOC2, SLC7A2, PAEP, PER1, VSX1, PDGFB

Caption: Proteins (↑) and metabolites (□) were mapped to a comprehensive systemic metabolic pathways diagram by combining the KEGG pathways of the DEMs, enzymes, and proteins. The DEPs and metabolites are marked in bold; red indicates upregulation; green indicates downregulation
Paper: Integrated physiologic, proteomic, and metabolomic analyses of Malus halliana adaptation to saline–alkali stress. Xu-mei Jia, et al. Hortic Res. 2019;6:91. PMC6804568, F5
Pathway figure: Integrated physiologic, proteomic, and metabolomic analyses of Malus halliana adaptation to saline–alkali stress
